# Choline transporter-like protein 5 (gene SLC44A5, UniProt Q8NCS7, HMDBP11652, locus 1p31.1); also called Solute carrier family 44 member 5

Organism: Homo sapiens

## Gene Ontology
Biological process: transmembrane transport; phosphatidylcholine biosynthetic process
Cellular component: plasma membrane; integral to membrane